Organism: Homo sapiens
Source: UniProt family, family

Members (7):
1. CYB5A, CYB5B, CYB5D1, CYB5D2, NENF, PGRMC1, PGRMC2

Category: Cytochrome b5